# Aspartate carbamoyltransferase (gene PYRB, UniProt Q1JCE8, HMDBP12453); also called Aspartate transcarbamylase, ATCase

Organism: Streptococcus pyogenes MGAS2096
EC: 2.1.3.2
Domains: OTCace (PF00185), OTCace_N (PF02729)

## Pathways
Alanine, aspartate and glutamate metabolism (map00250); Biosynthesis of cofactors (map01240); Pyrimidine metabolism (map00240); UMP biosynthesis via de novo pathway

## Associated metabolites
Carbamoyl

## Gene Ontology
Biological process: cellular amino acid metabolic process; 'de novo' pyrimidine nucleobase biosynthetic process; 'de novo' UMP biosynthetic process
Molecular function: amino acid binding; aspartate carbamoyltransferase activity

## References
PMID 16636287